Organism: Parastagonospora nodorum (strain SN15 / ATCC MYA-4574 / FGSC 10173) (Glume blotch fungus) (Phaeosphaeria nodorum)

Member: Ubiquinone biosynthesis protein COQ4, mitochondrial, gene COQ4, UniProt Q0V6R0, EC 4.1.1.130
  a 4-hydroxy-3-methoxy-5-(all-trans-polyprenyl)benzoate + H(+) = a 2-methoxy-6-(all-trans-polyprenyl)phenol + CO2 [RHEA:81179]
  Cofactors: Zn(2+)
  Location: Mitochondrion inner membrane; Peripheral membrane protein; Matrix side
  Evidence for the pathway: by sequence model

Pathway: ubiquinone biosynthesis (cofactor biosynthesis) in Parastagonospora nodorum (strain SN15 / ATCC MYA-4574 / FGSC 10173) (Glume blotch fungus) (Phaeosphaeria nodorum).
